ModelSEED model template for fungi. Each reaction is followed by the functional roles that bring it into a model.

NADP + Palmitoyl-CoA <=> NADPH + H+ + (2E)-Hexadecenoyl-CoA (rxn00945; conditional)
H2O + Palmitoyl-CoA <=> CoA + H+ + Palmitate (rxn00943; conditional)
NADP + Octanoyl-CoA <=> NADPH + H+ + (2E)-Octenoyl-CoA (rxn02678; conditional)
NADP + Lauroyl-CoA <=> NADPH + H+ + (2E)-Dodecenoyl-CoA (rxn02719; conditional)
NADP + Myristoyl-CoA <=> NADPH + H+ + (2E)-Tetradecenoyl-CoA (rxn02802; conditional)
NADP + Decanoyl-CoA <=> NADPH + H+ + (2E)-Decenoyl-CoA (rxn03252; conditional)
NADPH + H+ + (2E)-Hexenoyl-CoA <=> NADP + Hexanoyl-CoA (rxn04793; conditional)
Acetyl-CoA + Acyl-CoA <=> CoA + 3-Oxoacyl-CoA (rxn05831; conditional)
NAD + (S)-3-Hydroxyacyl-CoA <=> NADH + H+ + 3-Oxoacyl-CoA (rxn06037; conditional)
  requires: long-chain-3-hydroxyacyl-CoA dehydrogenase (EC 1.1.1.211) OR 3-hydroxyacyl-CoA dehydrogenase (EC 1.1.1.35)
NADP + (R)-3-Hydroxyacyl-CoA <=> NADPH + H+ + 3-Oxoacyl-CoA (rxn06038; conditional)
  requires: acetoacetyl-CoA reductase (EC 1.1.1.36)
(S)-3-Hydroxyacyl-CoA <=> H2O + trans-2-Enoyl-CoA (rxn06216; conditional)

These steps belong to the pathway Fatty acid elongation.